Caption: Interplay between ROS and senescence. Numerous factors, both exogenous and endogenous, can trigger the production of ROS which can eventually lead to the development of senescence. Continuous accumulation of senescent cells over time may eventually lead to the development of age-related pathologies. Accumulation of dysfunctional mitochondria can induce ROS production which is essential for maintaining the senescent phenotype. Genotoxic stress from irradiation, chemotherapy and smoking, telomere uncapping, overexpression of activated oncogenes contribute to increased ROS production, which induce DNA damage resulting in the activation of DDR and the subsequent activation of the p53/p21 or/and pRB/p16 pathway, which signal for cell cycle arrest and senescence acquisition. ROS also interplay with other factors such as epigenetic modifications, mitochondrial dysfunction and telomere attrition to trigger DNA damage and DDR. One important characteristic of senescence is the secretion of SASP. ROS have been linked to the activation of NF-κB, one of the major transcription factors that can promote the transcription of SASP components such as IL-6 and IL-8. Also, Nrf2, a transcription factor essential for cellular antioxidant response, encodes for proteins involved in antioxidant and glutathione synthesis to reduce ROS production. Depending on the cell type and context, at the transcriptional level, NF-κB can activate Nrf2 expression due to the presence of several binding sites in the promoter region of the NFE2L2 gene. However, NF-κB attenuates Nrf2 activity via mechanisms that are Keap-1 (Nrf2 regulator) dependent or independent, such as competition between p65 and Nrf2 for co-activator CBP-p300 complex. Notably, crosstalk between cellular redox milieu and pro-survival activity of the anti-apoptotic protein Bcl-2 has also been demonstrated. Numerous findings also suggest that increased expression Bcl-2 and Bcl-xL could direct cells into senescence by preventing apoptosis. Pro-survival Bcl-2 phosphorylation could also impair the G1/S cell cycle transition hence potentially promoting senescence induction.
Paper: The redox-senescence axis and its therapeutic targeting. Natalie YL. Ngoi, et al. Redox Biol. 2021 Sep;45:102032. PMC8220395, F3
Pathway figure: Redox-senescence axis and its therapeutic targeting
